MNXR190694: Acetolactate synthase (step 2)

Reaction: (2S)-2-acetolactate + thiamine diphosphate = 2-(1-hydroxyethyl)thiamine diphosphate + pyruvate
Mass and charge balanced.
Compounds:
- (2S)-2-acetolactate (MNXM1103847; chebi:58476), C5H7O4, charge -1, SMILES CC(=O)[C@](C)(O)C(=O)[O-]
- thiamine diphosphate (MNXM256; chebi:58937), C12H16N4O7P2S, charge -2, SMILES CC1=NC(N)=C(C[N+]2=CSC(CCOP(=O)([O-])OP(=O)([O-])[O-])=C2C)C=N1
- 2-(1-hydroxyethyl)thiamine diphosphate (MNXM1705; chebi:58939), C14H20N4O8P2S, charge -2, SMILES CC1=NC(N)=C(C[N+]2=C(C(C)O)SC(CCOP(=O)([O-])OP(=O)([O-])[O-])=C2C)C=N1
- pyruvate (MNXM23; chebi:15361), C3H3O3, charge -1, SMILES CC(=O)C(=O)[O-]
EC numbers: 2.2.1.6 (acetolactate synthase)

The same reaction in each source database:
- BiGG ACLSb (Acetolactate synthase (step 2)): (S)-2-Acetolactate + Thiamine diphosphate = Pyruvate + 2-(alpha-Hydroxyethyl)thiamine diphosphate
- BiGG APLh (2-Acetolactate pyruvate-lyase (carboxylating), chloroplast): (S)-2-Acetolactate + Thiamine diphosphate = 2-(alpha-Hydroxyethyl)thiamine diphosphate + Pyruvate
- BiGG APLm (2-Acetolactate pyruvate-lyase (carboxylating), mitochondria): (S)-2-Acetolactate + Thiamine diphosphate = Pyruvate + 2-(alpha-Hydroxyethyl)thiamine diphosphate
- KEGG R03050 (2-acetolactate pyruvate-lyase (carboxylating)): 2-Acetolactate + Thiamin diphosphate <=> 2-(alpha-Hydroxyethyl)thiamine diphosphate + Pyruvate
- KEGG R04672 ((S)-2-acetolactate pyruvate-lyase (carboxylating)): (S)-2-Acetolactate + Thiamin diphosphate <=> 2-(alpha-Hydroxyethyl)thiamine diphosphate + Pyruvate
- MetaCyc RXN-14037: (S)-2-acetolactate + thiamine diphosphate = 2-(alpha-hydroxyethyl)thiamine diphosphate + pyruvate
- Rhea 24805: (2S)-2-acetolactate + thiamine diphosphate = 2-(1-hydroxyethyl)thiamine diphosphate + pyruvate
- ModelSEED rxn02185 (2-Acetolactate pyruvate-lyase (carboxylating); R03050): TPP + ALCTT = Pyruvate + 2-Hydroxyethyl-ThPP
- ModelSEED rxn15491 ((S)-2-Acetolactate pyruvate-lyase (carboxylating); 2-Acetolactate pyruvate-lyase (carboxylating); R04672): TPP + (S)-2-Acetolactate = Pyruvate + 2-Hydroxyethyl-ThPP
- ModelSEED rxn32060 ((S)-2-Acetolactate pyruvate-lyase (carboxylating); 2-Acetolactate pyruvate-lyase (carboxylating); rxn817_p): Pyruvate + 2-Hydroxyethyl-ThPP = TPP + (S)-2-Acetolactate
- ModelSEED rxn33391 (2-Acetolactate pyruvate-lyase (carboxylating); rxn745_p): Pyruvate + 2-Hydroxyethyl-ThPP = TPP + ALCTT
- ModelSEED rxn34626 (2-Acetolactate pyruvate-lyase (carboxylating), mitochondria; (S)-2-Acetolactate pyruvate-lyase (carboxylating); 2-Acetolactate pyruvate-lyase (carboxylating); R_APLm): Pyruvate + 2-Hydroxyethyl-ThPP = TPP + (S)-2-Acetolactate
